chemotaxis-related protein WspD
KEGG ortholog K13489
Symbol: wspD

## Pathways
  Two-component system (map02020)
  Biofilm formation - Pseudomonas aeruginosa (map02025)

## Genes in model organisms
  Pseudomonas aeruginosa PAO1: wspD

## Cross-references
  COG: COG0835

## References
  Guvener ZT and Harwood CS. Subcellular location characteristics of the Pseudomonas aeruginosa GGDEF protein, WspR, indicate that it produces cyclic-di-GMP in response to growth on surfaces. Mol Microbiol 66:1459-73 (2007) PMID:18028314
  Bantinaki E et al. Adaptive divergence in experimental populations of Pseudomonas fluorescens. III. Mutational origins of wrinkly spreader diversity. Genetics 176:441-53 (2007) PMID:17339222
  Hickman JW et al. A chemosensory system that regulates biofilm formation through modulation of cyclic diguanylate levels. Proc Natl Acad Sci U S A 102:14422-7 (2005) PMID:16186483
